# APOE-BCHE complex

Organism: Homo sapiens
Source: CORUM
Cell line: cerebrospinal fluid
Purification: far western blotting
Reference: PMID 19713000

High ApoE protein levels were not only associated with low amounts of BChE, but they also altered the aging and activity of this enzyme in concentration- and isoform-dependent manners, particularly in the presence of Abeta peptides. The APOE4 allele plays pathological roles in Alzheimer's disease (AD) through high protein expression and interaction with BCHE that might modulate central cholinergic activity and Abeta load in the brain (PMID: 19713000).

Subunits (2):
- BCHE (butyrylcholinesterase): Cholinesterase
- APOE (apolipoprotein E): Apolipoprotein E

Functions: cholinesterase activity; apolipoprotein binding
Disease: Certain butyrylcholinesterase (BChE) polymorphisms together with the ApoE4 allele synergistically increase the risk of AD. In addition, AD risk factors, i.e. advanced age, female gender and ApoE4 are associated with different levels of CSF BChE in AD patients (PMID: 19713000). BChE progressively replaces AChE in acetylcholine hydrolysis in patients with advanced stages of AD, and particularly in the BChE wild-type carriers, the rate of hydrolysis is higher compared with the BChE K-variant (PMID: 28458525).
Drugs: Inhibition of BChE rather than AChE by the dual inhibitor rivastigmine correlates with improved performance of AD patients in several neuropsychological tests (PMID: 19713000). Rivastigmine has an added advantage of inhibiting BuChE in addition to AChE, thereby showing advantages over other AChE inhibitors, and particularly in individuals with BChE wild-type genotype (PMID: 28458525). Tacrine was withdrawn from the market in 2013 due to its hepatotoxicity (PMID: 31311169).
